MNXR174408: D-stereospecific aminopeptidase

Reaction: D-Amino-Acids + Peptides = Protein-With-N-Terminal-D-AminoAcids + H2O
Not balanced or not checked.
Compounds:
- D-Amino-Acids (MNXM507461; seedM:cpd26810), C2H4NO2*, charge 0, SMILES [*][C@@H]([NH3+])C(=O)[O-]
- Peptides (MNXM588971; seedM:cpd27839), *, charge 0, SMILES [*]
- Protein-With-N-Terminal-D-AminoAcids (MNXM732502; seedM:cpd27958), C4H6N2O2*3, charge 1, SMILES [*]C(=O)[C@H]([*])NC(=O)[C@@H]([*])[NH3+]
- H2O (WATER; mnx:WATER), H2O, charge 0, SMILES [H]O[H]
EC numbers: 3.4.11.19 (D-stereospecific aminopeptidase)

The same reaction in each source database:
- ModelSEED rxn18032 (D-stereospecific aminopeptidase; 3.4.11.19-RXN.c; D-aminopeptidase): H2O + Protein-With-N-Terminal-D-AminoAcids = H+ + D-Amino-Acids + Peptides
